Organism: Methanosphaerula palustris (strain ATCC BAA-1556 / DSM 19958 / E1-9c)

Member: Digeranylgeranylglycerophospholipid reductase, gene Mpal_0962, UniProt B8GGQ9, EC 1.3.7.11
  a 2,3-bis-O-(geranylgeranyl)-sn-glycerol 1-phospholipid + 8 reduced 2[4Fe-4S]-[ferredoxin] + 16 H(+) => a 2,3-bis-O-phytanyl-sn-glycerol 1-phospholipid + 8 oxidized 2[4Fe-4S]-[ferredoxin] [RHEA:54324]
  2,3-bis-O-(geranylgeranyl)-sn-glycerol 1-phosphate + 8 reduced 2[4Fe-4S]-[ferredoxin] + 16 H(+) => 2,3-bis-O-(phytanyl)-sn-glycerol 1-phosphate + 8 oxidized 2[4Fe-4S]-[ferredoxin] [RHEA:36159]
  a 2,3-bis-O-(geranylgeranyl)-sn-glycerol 1-phospholipid + 8 AH2 => a 2,3-bis-O-phytanyl-sn-glycerol 1-phospholipid + 8 A [RHEA:64376]
  CDP-2,3-bis-O-(geranylgeranyl)-sn-glycerol + 8 AH2 => CDP-2,3-bis-O-(phytanyl)-sn-glycerol + 8 A [RHEA:84207]
  archaetidylserine + 8 AH2 => 2,3-bis-O-phytanyl-sn-glycero-3-phospho-L-serine + 8 A [RHEA:84215]
  Cofactors: FAD
  Function: Is involved in the reduction of 2,3-digeranylgeranylglycerophospholipids (unsaturated archaeols) into 2,3-diphytanylglycerophospholipids (saturated archaeols) in the biosynthesis of archaeal membrane lipids. Catalyzes the formation of archaetidic acid (2,3-di-O-phytanyl-sn-glyceryl phosphate) from 2,3-di-O-geranylgeranylglyceryl phosphate (DGGGP) via the hydrogenation of each double bond of the isoprenoid chains. Is also probably able to reduce double bonds of geranyl groups in CDP-2,3-bis-O-(geranylgeranyl)-sn-glycerol and archaetidylserine, thus acting at various stages in the biosynthesis of archaeal membrane lipids.
  Evidence for the pathway: by sequence model
Member: Geranylgeranylglyceryl phosphate synthase, gene Mpal_1300, UniProt B8GHM9, EC 2.5.1.41
  sn-glycerol 1-phosphate + (2E,6E,10E)-geranylgeranyl diphosphate = sn-3-O-(geranylgeranyl)glycerol 1-phosphate + diphosphate [RHEA:23404]
  Cofactors: Mg(2+)
  Location: Cytoplasm
  Evidence for the pathway: by sequence model
Member: CDP-archaeol synthase, gene carS (Mpal_2361), UniProt B8GEE2, EC 2.7.7.67
  2,3-bis-O-(geranylgeranyl)-sn-glycerol 1-phosphate + CTP + H(+) = CDP-2,3-bis-O-(geranylgeranyl)-sn-glycerol + diphosphate [RHEA:25690]
  Cofactors: Mg(2+)
  Location: Cell membrane; Multi-pass membrane protein
  Evidence for the pathway: by sequence model
Member: Glycerol-1-phosphate dehydrogenase [NAD(P)+], gene egsA (Mpal_0948), UniProt B8GGP5, EC 1.1.1.261
  sn-glycerol 1-phosphate + NAD(+) = dihydroxyacetone phosphate + NADH + H(+) [RHEA:21412]
  sn-glycerol 1-phosphate + NADP(+) = dihydroxyacetone phosphate + NADPH + H(+) [RHEA:21416]
  Cofactors: Zn(2+)
  Location: Cytoplasm
  Evidence for the pathway: by sequence model

Pathway: glycerophospholipid metabolism (membrane lipid metabolism) in Methanosphaerula palustris (strain ATCC BAA-1556 / DSM 19958 / E1-9c).
